Integrins Regulate Microtubule Nucleating Activity of Centrosome through Mitogen-activated Protein Kinase/Extracellular Signal-regulated Kinase Kinase/Extracellular Signal-regulated Kinase (MEK/ERK) Signaling
Integrins Regulate Microtubule Nucleating Activity of Centrosome through Mitogen-activated Protein Kinase/Extracellular Signal-regulated Kinase Kinase/Extracellular Signal-regulated Kinase (MEK/ERK) Signaling. Diane Colello, et al. J Biol Chem. 2012 Jan 20;287(4):2520-2530. PMC3268412, FIGURE 8

Model. Our data are consistent with published reports that the androgen receptor and Src form a signaling module that activates MEK/ERK and PI3K/AKT signaling in response to stimulation with androgen. We show that integrins regulate the formation of the androgen receptor-Src complex and the ability of androgen to trigger the activation of AKT and ERK. Additionally, our results demonstrate that MEK/ERK signaling promotes the centrosomal accumulation of γ-tubulin and microtubule nucleation independent of cell type and culture conditions. Inhibiting MEK/ERK signaling with U0126 inhibits microtubule nucleation when cells are adhered by wild-type integrins, and expression of ca-RAF to activate MEK/ERK signaling is sufficient to rescue microtubule nucleation when integrin function is inhibited. Although inhibiting PI3K/AKT signaling does not effect microtubule nucleation, this pathway may regulate other processes required for the assembly of the microtubule cytoskeleton.
